Organism: Oryctolagus cuniculus (Rabbit)

Member: Calcium-independent phospholipase A2-gamma, gene PNPLA8, UniProt Q5XTS1, EC 3.1.1.-, 3.1.1.5
  a 1,2-diacyl-sn-glycero-3-phosphocholine + H2O => a 1-acyl-sn-glycero-3-phosphocholine + a fatty acid + H(+) [RHEA:15801]
  a 1,2-diacyl-sn-glycero-3-phosphocholine + H2O => a 2-acyl-sn-glycero-3-phosphocholine + a fatty acid + H(+) [RHEA:18689]
  a 1,2-diacyl-sn-glycero-3-phosphoethanolamine + H2O => a 1-acyl-sn-glycero-3-phosphoethanolamine + a fatty acid + H(+) [RHEA:44604]
  a 1-O-(1Z-alkenyl)-2-acyl-sn-glycero-3-phosphocholine + H2O => a 1-O-(1Z-alkenyl)-sn-glycero-3-phosphocholine + a fatty acid + H(+) [RHEA:44068]
  a 1-acyl-sn-glycero-3-phosphocholine + H2O => sn-glycerol 3-phosphocholine + a fatty acid + H(+) [RHEA:15177]
  1-acyl-2-(9Z,12Z)-octadecadienoyl-sn-glycero-3-phosphocholine + H2O => a 1-acyl-sn-glycero-3-phosphocholine + (9Z,12Z)-octadecadienoate + H(+) [RHEA:40643]
  1-acyl-2-(5Z,8Z,11Z,14Z-eicosatetraenoyl)-sn-glycero-3-phosphocholine + H2O => a 1-acyl-sn-glycero-3-phosphocholine + (5Z,8Z,11Z,14Z)-eicosatetraenoate + H(+) [RHEA:40651]
  1-hexadecanoyl-2-(5Z,8Z,11Z,14Z-eicosatetraenoyl)-sn-glycero-3-phosphocholine + H2O => 1-hexadecanoyl-sn-glycero-3-phosphocholine + (5Z,8Z,11Z,14Z)-eicosatetraenoate + H(+) [RHEA:40427]
  1-octadecanoyl-2-(9Z-octadecenoyl)-sn-glycero-3-phosphocholine + H2O => 1-octadecanoyl-sn-glycero-3-phosphocholine + (9Z)-octadecenoate + H(+) [RHEA:40819]
  1-hexadecanoyl-2-(9Z-octadecenoyl)-sn-glycero-3-phosphocholine + H2O => 1-hexadecanoyl-sn-glycero-3-phosphocholine + (9Z)-octadecenoate + H(+) [RHEA:38779]
  1-hexadecanoyl-2-(9Z,12Z-octadecadienoyl)-sn-glycero-3-phosphocholine + H2O => (9Z,12Z)-octadecadienoate + 1-hexadecanoyl-sn-glycero-3-phosphocholine + H(+) [RHEA:40811]
  1-acyl-2-(9Z,12Z)-octadecadienoyl-sn-glycero-3-phosphoethanolamine + H2O => a 1-acyl-sn-glycero-3-phosphoethanolamine + (9Z,12Z)-octadecadienoate + H(+) [RHEA:40639]
  1-acyl-2-(5Z,8Z,11Z,14Z)-eicosatetraenoyl-sn-glycero-3-phosphoethanolamine + H2O => a 1-acyl-sn-glycero-3-phosphoethanolamine + (5Z,8Z,11Z,14Z)-eicosatetraenoate + H(+) [RHEA:40647]
  1-hexadecanoyl-2-(5Z,8Z,11Z,14Z-eicosatetraenoyl)-sn-glycero-3-phosphoethanolamine + H2O => 1-hexadecanoyl-sn-glycero-3-phosphoethanolamine + (5Z,8Z,11Z,14Z)-eicosatetraenoate + H(+) [RHEA:40431]
  1-hexadecanoyl-2-(5Z,8Z,11Z,14Z-eicosatetraenoyl)-sn-glycero-3-phosphocholine + H2O => 2-(5Z,8Z,11Z,14Z)-eicosatetraenoyl-sn-glycero-3-phosphocholine + hexadecanoate + H(+) [RHEA:40571]
  1-octadecanoyl-2-(9Z-octadecenoyl)-sn-glycero-3-phosphocholine + H2O => 2-(9Z-octadecenoyl)-sn-glycero-3-phosphocholine + octadecanoate + H(+) [RHEA:40823]
  1-hexadecanoyl-2-(4Z,7Z,10Z,13Z,16Z,19Z-docosahexaenoyl)-sn-glycero-3-phosphocholine + H2O => 2-(4Z,7Z,10Z,13Z,16Z,19Z-docosahexaenoyl)-sn-glycero-3-phosphocholine + hexadecanoate + H(+) [RHEA:41063]
  1-O-(1Z)-hexadecenyl-2 (5Z,8Z,11Z,14Z)-eicosatetraenoyl-sn-glycero-3-phosphocholine + H2O => 1-(1Z-hexadecenyl)-sn-glycero-3-phosphocholine + (5Z,8Z,11Z,14Z)-eicosatetraenoate + H(+) [RHEA:40579]
  1-O-(1Z-hexadecenyl)-2-(9Z-octadecenoyl)-sn-glycero-3-phosphocholine + H2O => 1-(1Z-hexadecenyl)-sn-glycero-3-phosphocholine + (9Z)-octadecenoate + H(+) [RHEA:67156]
  1-hexadecanoyl-sn-glycero-3-phosphocholine + H2O => sn-glycerol 3-phosphocholine + hexadecanoate + H(+) [RHEA:40435]
  1',3'-bis-[1,2-di-(9Z,12Z-octadecadienoyl)-sn-glycero-3-phospho]-glycerol + H2O => 1'-[1,2-di-(9Z,12Z-octadecadienoyl)-sn-glycero-3-phospho]-3'-[1-(9Z,12Z-octadecadienoyl)-sn-glycero-3-phospho]-glycerol + (9Z,12Z)-octadecadienoate + H(+) [RHEA:52812]
  1'-[1-acyl-2-(9-hydroxy-(10E,12Z)-octadecadienoyl)-sn-glycero-3-phospho]-3'-[1,2-diacyl-sn-glycero-3-phospho]-glycerol + H2O => 9-hydroxy-(10E,12Z)-octadecadienoate + 1'-[1,2-diacyl-sn-glycero-3-phospho],3'-[1-acyl-sn-glycero-3-phospho]-glycerol + H(+) [RHEA:67272]
  Regulation: Calcium-independent phospholipase.
  Location: Endoplasmic reticulum membrane; Single-pass membrane protein. Mitochondrion membrane; Single-pass membrane protein. Peroxisome membrane; Single-pass membrane protein
  Function: Calcium-independent and membrane-bound phospholipase, that catalyzes the esterolytic cleavage of fatty acids from glycerophospholipids to yield free fatty acids and lysophospholipids, hence regulating membrane physical properties and the release of lipid second messengers and growth factors. Hydrolyzes phosphatidylethanolamine, phosphatidylcholine and probably phosphatidylinositol with a possible preference for the former. Has also a broad substrate specificity in terms of fatty acid moieties, hydrolyzing saturated and mono-unsaturated fatty acids at nearly equal rates from either the sn-1 or sn-2 position in diacyl phosphatidylcholine. However, has a weak activity toward polyunsaturated fatty acids at the sn-2 position, and thereby favors the production of 2-arachidonoyl lysophosphatidylcholine, a key branch point metabolite in eicosanoid signaling. On the other hand, can produce arachidonic acid from the sn-1 position of diacyl phospholipid and from the sn-2 position of arachidonate-containing plasmalogen substrates. Therefore, plays an important role in the mobilization of arachidonic acid in response to cellular stimuli and the generation of lipid second messengers. Can also hydrolyze lysophosphatidylcholine. In the mitochondrial compartment, catalyzes the hydrolysis and release of oxidized aliphatic chains from cardiolipin and integrates mitochondrial bioenergetics and signaling. It is essential for maintaining efficient bioenergetic mitochondrial function through tailoring mitochondrial membrane lipid metabolism and composition.
  Evidence for the pathway: by similarity

Pathway: Phospholipid metabolism in Oryctolagus cuniculus (Rabbit).
